Text mining of the figure suggests these Homo sapiens genes: TNF, LTB, LTBR, FADD, TRAF2, TAB1, TAB2, TAB3, RELB, RELA

Caption: Activation pathways for canonical and non-canonical NF-κB signalling. Canonical NF-κB pathway is exemplified by TNF-α binding to its reception, while non-canonical NF-κB pathway is illustrated by binding of LT-β to its receptor.
Paper: Hypoxia and Inflammation in Cancer, Focus on HIF and NF-κB. Laura D’Ignazio, et al. Biomedicines. 2017 Jun;5(2):21. PMC5489807, Figure 1
Pathway figure: Activation pathways for canonical and non-canonical NFKB signalling
